EC 4.1.2.55: 2-dehydro-3-deoxy-phosphogluconate/2-dehydro-3-deoxy-6-phosphogalactonate aldolase (BRENDA) (part 1 of 2)
Reaction: 2-dehydro-3-deoxy-6-phospho-D-galactonate = pyruvate + D-glyceraldehyde 3-phosphate
Class: Lyases > Carbon-carbon lyases > Aldehyde-lyases
Synonyms: 2-keto-3-deoxygluconate aldolase, KDG aldolase, KDG-aldolase, KDGA, SacKdgA
BRENDA pathways: Entner Doudoroff pathway; degradation of pentoses; degradation of sugar acids; sulfated glycosaminoglycan metabolism
KEGG pathways: Ascorbate and aldarate metabolism; Galactose metabolism; Microbial metabolism in diverse environments; Pentose and glucuronate interconversions; Pentose phosphate pathway
MetaCyc pathways: 3,6-anhydro-alpha-L-galactopyranose degradation; 4-deoxy-L-threo-hex-4-enopyranuronate degradation; D-fructuronate degradation; D-galactonate degradation; D-galacturonate degradation I; D-galacturonate degradation IV; D-glucosaminate degradation; D-xylose degradation IV; D-xylose degradation to ethylene glycol (engineered); Entner-Doudoroff pathway II (non-phosphorylative); Entner-Doudoroff pathway III (semi-phosphorylative); Entner-Doudoroff shunt; L-arabinose degradation IV; L-glucose degradation

Protein in Saccharolobus solfataricus: O54288 [Lamble 2003, Theodossis 2004, Hendry 2000, Buchanan 1999, Royer 2010, Nunn 2010, Lamble 2005a, Zaitsev 2018]; eda (Q97U28) [Ahmed 2005]; studied in [Lamble 2007, Archer 2013, Lamble 2005b]
Reaction and mechanism in Saccharolobus solfataricus: 2-dehydro-3-deoxy-6-phospho-D-galactonate = pyruvate + D-glyceraldehyde 3-phosphate ((2)) [Lamble 2005a]; 2-dehydro-3-deoxy-6-phospho-D-gluconate = pyruvate + D-glyceraldehyde 3-phosphate ((1)) [Lamble 2005a]
Natural substrates and products in Saccharolobus solfataricus: 2-dehydro-3-deoxy-D-galactonate -> pyruvate + D-glyceraldehyde (the same enzyme is responsible for the catabolism of both glucose and galactose) [Lamble 2003]; 2-dehydro-3-deoxy-D-gluconate -> pyruvate + D-glyceraldehyde (the same enzyme is responsible for the catabolism of both glucose and galactose) [Lamble 2003]; 2-dehydro-3-deoxy-D-galactonate -> pyruvate + D-glyceraldehyde (key enzyme in both the non- and the semi-phosphorylative EntnerDoudoroff pathway) [Ahmed 2005]; 2-dehydro-3-deoxy-D-galactonate 6-phosphate -> pyruvate + D-glyceraldehyde 3-phosphate (key enzyme in both the non- and the semi-phosphorylative EntnerDoudoroff pathway) [Ahmed 2005]; 2-dehydro-3-deoxy-D-gluconate -> pyruvate + D-glyceraldehyde (key enzyme in both the non- and the semi-phosphorylative EntnerDoudoroff pathway) [Ahmed 2005]; 2-dehydro-3-deoxy-D-gluconate 6-phosphate -> pyruvate + D-glyceraldehyde 3-phosphate (key enzyme in both the non- and the semi-phosphorylative EntnerDoudoroff pathway) [Ahmed 2005]; 2-dehydro-3-deoxy-D-xylonate -> pyruvate + glycolaldehyde (non-phosphorylative Entner-Doudoroff pathway for catabolism of D-xylose and L-arabinose) [Nunn 2010]; 2-dehydro-3-deoxy-L-arabinonate -> pyruvate + glycolaldehyde (non-phosphorylative Entner-Doudoroff pathway for catabolism of D-xylose and L-arabinose) [Nunn 2010]; 2-dehydro-3-deoxy-D-galactonate -> pyruvate + D-glyceraldehyde [Lamble 2005a]; 2-dehydro-3-deoxy-D-galactonate 6-phosphate -> pyruvate + D-glyceraldehyde 3-phosphate [Lamble 2005a]; 2-dehydro-3-deoxy-D-gluconate -> pyruvate + D-glyceraldehyde (comparison of the catalytic efficiency (kcat/KM) for 2-dehydro-3-deoxy-D-gluconate (1.1 mM/s) and 2-dehydro-3-deoxy-D-gluconate 6-phosphate (643 mM/s) suggests that cleavage of the phosphorylated substrate would be significantly favoured in a situation where both compounds are present. If the 2-dehydro-3-deoxy-D-gluconate kinase is present and active then central metabolism will occur via the part-phosphorylative route.The Km of the kinase for ATP of 2.8 mM is high compared to the likely intracellular concentration, and it is possible that the non-phosphorylative pathway would be favoured under starvation conditions, which could produce pyruvate to allow the citric acid cycle to function without ATP input. regardless of whether Sulfolobus solfataricus uses the part-phosphorylative or the non-phosphorylative Entner-Doudoroff pathway, then the same enzymes can be used for the metabolism of glucose and its C4 epimer galactose) [Lamble 2005a]
Natural substrates and products in Saccharolobus solfataricus: 2-dehydro-3-deoxy-D-gluconate 6-phosphate -> pyruvate + D-glyceraldehyde 3-phosphate [Lamble 2005a]; 2-dehydro-3-deoxy-6-phospho-D-gluconate -> pyruvate + D-glyceraldehyde 3-phosphate (preferred substrate) [Zaitsev 2018]; 2-dehydro-3-deoxy-D-gluconate -> pyruvate + D-glyceraldehyde [Zaitsev 2018]
Substrates and products in Saccharolobus solfataricus: pyruvate + D-glyceraldehyde <=> 2-dehydro-3-deoxy-D-galactonate (the enzyme shows a lack of facial selectivity, yielding approximately equal quantities of 2-keto-3-deoxy-D-gluconate and 2-keto-3-deoxy-D-galactonate) [Lamble 2003]; pyruvate + D-glyceraldehyde <=> 2-dehydro-3-deoxy-D-gluconate (the enzyme shows a lack of facial selectivity, yielding approximately equal quantities of 2-keto-3-deoxy-D-gluconate and 2-keto-3-deoxy-D-galactonate) [Lamble 2003]; pyruvate + D-glyceraldehyde <=> 2-dehydro-3-deoxy-D-gluconate [Ahmed 2005]; pyruvate + D-glyceraldehyde 3-phosphate <=> 2-dehydro-3-deoxy-D-gluconate 6-phosphate [Ahmed 2005]; 2-dehydro-3-deoxy-D-galactonate <=> pyruvate + D-glyceraldehyde (lack of stereoselectivity in the condensation reaction of pyruvate and D-glyceraldehyde, forming a mixture of 2-dehydro-3-deoxy-D-gluconate and 2-dehydro-3-deoxy-D-galactonate) [Theodossis 2004]; 2-dehydro-3-deoxy-D-gluconate <=> pyruvate + D-glyceraldehyde (lack of stereoselectivity in the condensation reaction of pyruvate and D-glyceraldehyde, forming a mixture of 2-dehydro-3-deoxy-D-gluconate and 2-dehydro-3-deoxy-D-galactonate) [Theodossis 2004]; pyruvate + D-glyceraldehyde <=> 2-dehydro-3-deoxy-D-gluconate (no activity could be detected with D-glyceraldehyde 3-phosphate as substrate in place of glyceraldehyde or with the pyruvate analogues beta-hydroxypyruvate and alpha-ketobutyrate. Studies by other groups reveal activity with D-glyceraldehyde 3-phosphate) [Buchanan 1999]; pyruvate + D-glyceraldehyde <=> 2-dehydro-3-deoxy-D-galactonate (the enzyme exhibits poor diastereocontrol in many of its aldol reactions, including the reaction of its natural substrates, pyruvate and D-glyceraldehyde, which afford a 55:45 mixture of D-2-keto-3-deoxygluconate and D-2-keto-3-deoxy-galactonate) [Royer 2010]; pyruvate + D-glyceraldehyde <=> 2-dehydro-3-deoxy-D-gluconate (the enzyme exhibits poor diastereocontrol in many of its aldol reactions, including the reaction of its natural substrates, pyruvate and D-glyceraldehyde, which afford a 55:45 mixture of D-2-keto-3-deoxygluconate and D-2-keto-3-deoxy-galactonate) [Royer 2010]; 2-dehydro-3-deoxy-D-xylonate <=> pyruvate + glycolaldehyde (since the substrate is not commercially available a coupled assay is carried out) [Nunn 2010]; 2-dehydro-3-deoxy-L-arabinonate <=> pyruvate + glycolaldehyde (since the substrate is not commercially available a coupled assay is carried out) [Nunn 2010]
Substrates and products in Saccharolobus solfataricus: pyruvate + glycolaldehyde <=> 2-dehydro-3-deoxy-D-xylonate [Nunn 2010]; pyruvate + glycolaldehyde <=> 2-dehydro-3-deoxy-L-arabinonate [Nunn 2010]; the enzyme displays a relatively broad specificity profile towards nonphosphorylated aldehydes [Lamble 2007]; pyruvate + D-erythrose -> (4S,5S,6R)-4,5,6,7-tetrahydroxy-2-oxoheptanoate (formation of (4S,5S,6R)-4,5,6,7-tetrahydroxy-2-oxoheptanoate and (4S,5S,6R)-4,5,6,7-tetrahydroxy-2-oxoheptanoate in the ratio 35:65) [Lamble 2007]; pyruvate + D-glyceraldehyde -> 3-deoxy-D-erythro-hex-2-ulosonate (formation of 3-deoxy-D-erythro-hex-2-ulosonate and 3-deoxy-D-threo-hex-2-ulosonate in the ratio 45:55) [Lamble 2007]; pyruvate + D-glyceraldehyde -> 3-deoxy-D-threo-hex-2-ulosonate (formation of 3-deoxy-D-erythro-hex-2-ulosonate and 3-deoxy-D-threo-hex-2-ulosonate in the ratio 45:55) [Lamble 2007]; pyruvate + D-threose -> (4R,5R,6R)-4,5,6,7-tetrahydroxy-2-oxoheptanoate (formation of (4S,5R,6R)-4,5,6,7-tetrahydroxy-2-oxoheptanoate and (4R,5R,6R)-4,5,6,7-tetrahydroxy-2-oxoheptanoate in the ratio 40:60) [Lamble 2007]; pyruvate + D-threose -> (4S,5R,6R)-4,5,6,7-tetrahydroxy-2-oxoheptanoate (formation of (4S,5R,6R)-4,5,6,7-tetrahydroxy-2-oxoheptanoate and (4R,5R,6R)-4,5,6,7-tetrahydroxy-2-oxoheptanoate in the ratio 40:60) [Lamble 2007]; pyruvate + L-erythrose -> (4R,5R,6S)-4,5,6,7-tetrahydroxy-2-oxoheptanoate (formation of (4S,5R,6S)-4,5,6,7-tetrahydroxy-2-oxoheptanoate and (4R,5R,6S)-4,5,6,7-tetrahydroxy-2-oxoheptanoate in the ratio 60:40) [Lamble 2007]; pyruvate + L-erythrose -> (4S,5R,6S)-4,5,6,7-tetrahydroxy-2-oxoheptanoate (formation of (4S,5R,6S)-4,5,6,7-tetrahydroxy-2-oxoheptanoate and (4R,5R,6S)-4,5,6,7-tetrahydroxy-2-oxoheptanoate in the ratio 60:40) [Lamble 2007]; pyruvate + L-glyceraldehyde -> 3-deoxy-D-erythro-hex-2-ulosonate (formation of 3-deoxy-L-threo-hex-2-ulosonate and 3-deoxy-L-erythro-hex-2-ulosonate in the ratio 50:50) [Lamble 2007]; pyruvate + L-glyceraldehyde -> 3-deoxy-D-threo-hex-2-ulosonate (formation of 3-deoxy-L-threo-hex-2-ulosonate and 3-deoxy-L-erythro-hex-2-ulosonate in the ratio 50:50) [Lamble 2007]; pyruvate + L-threose -> (4R,5S,6S)-4,5,6,7-tetrahydroxy-2-oxoheptanoate (formation of (4S,5S,6S)-4,5,6,7-tetrahydroxy-2-oxoheptanoate and (4R,5S,6S)-4,5,6,7-tetrahydroxy-2-oxoheptanoate in the ratio 90:10) [Lamble 2007]; pyruvate + L-threose -> (4S,5S,6S)-4,5,6,7-tetrahydroxy-2-oxoheptanoate (formation of (4S,5S,6S)-4,5,6,7-tetrahydroxy-2-oxoheptanoate and (4R,5S,6S)-4,5,6,7-tetrahydroxy-2-oxoheptanoate in the ratio 90:10) [Lamble 2007]
Substrates and products in Saccharolobus solfataricus: 2-dehydro-3-deoxy-D-galactonate -> pyruvate + D-glyceraldehyde (catalytic efficiency (kcat/KM) is 295fold lower compared to 2-dehydro-3-deoxy-D-galactonate 6-phosphate) [Lamble 2005a]; 2-dehydro-3-deoxy-D-galactonate 6-phosphate -> pyruvate + D-glyceraldehyde 3-phosphate (catalytic efficiency (kcat/KM) is 295fold higher compared to 2-dehydro-3-deoxy-D-galactonate) [Lamble 2005a]; 2-dehydro-3-deoxy-D-gluconate -> pyruvate + D-glyceraldehyde (catalytic efficiency (kcat/KM) is 580fold lower compared to 2-dehydro-3-deoxy-D-gluconate 6-phosphate) [Lamble 2005a]; 2-dehydro-3-deoxy-D-gluconate 6-phosphate -> pyruvate + D-glyceraldehyde 3-phosphate (catalytic efficiency (kcat/KM) is 580fold higher compared to 2-dehydro-3-deoxy-D-gluconate) [Lamble 2005a]; 2-dehydro-3-deoxy-D-galactonate -> pyruvate + D-glyceraldehyde [Archer 2013]; 2-dehydro-3-deoxy-D-gluconate -> pyruvate + D-glyceraldehyde [Archer 2013]; 2-dehydro-3-deoxy-D-xylonate -> pyruvate + glycolaldehyde [Archer 2013]; 2-dehydro-3-deoxy-L-arabinonate -> pyruvate + glycolaldehyde [Archer 2013]; pyruvate + D-glyceraldehyde -> 2-dehydro-3-deoxy-D-galactonate (the enzyme exhibits no diastereocontrol for the aldol condensation of its natural substrates pyruvate and D-glyceraldehyde and gives a 50:50 mixture of 2-dehydro-3-deoxy-D-gluconate (anti-(4S,5R)-3-deoxy-2-hexulosonate) and 2-dehydro-3-deoxy-D-galactobate (syn-(4R,5R)-3-deoxy-2-hexulosonate)) [Lamble 2005b]; pyruvate + D-glyceraldehyde -> 2-dehydro-3-deoxy-D-gluconate (the enzyme exhibits no diastereocontrol for the aldol condensation of its natural substrates pyruvate and D-glyceraldehyde and gives a 50:50 mixture of 2-dehydro-3-deoxy-D-gluconate (anti-(4S,5R)-3-deoxy-2-hexulosonate) and 2-dehydro-3-deoxy-D-galactobate (syn-(4R,5R)-3-deoxy-2-hexulosonate)) [Lamble 2005b]; pyruvate + D-glyceraldehyde acetonide -> 3-deoxy-5,6-O-(1-methylethylidene)-D-erythro-hex-2-ulosonate (highly stereoselective formation of 3-deoxy-5,6-O-(1-methylethylidene)-D-erythro-hex-2-ulosonate in 92% diastereomeric excess) [Lamble 2005b]; pyruvate + L-glyceraldehyde -> 2-dehydro-3-deoxy-L-galactonate (condensation of pyruvate with L-glyceraldehyde proceeds with no stereocontrol, yielding a 53:47 diastereoisomeric mixture of 2-dehydro-3-deoxy-L-gluconate (anti-(4S,5R)-3-deoxy-2-hexulosonate) and 2-dehydro-3-deoxy-L-galactonate (syn-(4S,5S)-3-deoxy-2-hexulosonate)) [Lamble 2005b]; pyruvate + L-glyceraldehyde -> 2-dehydro-3-deoxy-L-gluconate (condensation of pyruvate with L-glyceraldehyde proceeds with no stereocontrol, yielding a 53:47 diastereoisomeric mixture of 2-dehydro-3-deoxy-L-gluconate (anti-(4S,5R)-3-deoxy-2-hexulosonate) and 2-dehydro-3-deoxy-L-galactonate (syn-(4S,5S)-3-deoxy-2-hexulosonate)) [Lamble 2005b]
Substrates and products in Saccharolobus solfataricus: pyruvate + L-glyceraldehyde acetonide -> 3-deoxy-5,6-O-(1-methylethylidene)-L-threo-hex-2-ulosonate (highly stereoselective formation of 3-deoxy-5,6-O-(1-methylethylidene)-L-threo-hex-2-ulosonate in 94% diastereomeric excess) [Lamble 2005b]
Metals and ions in Saccharolobus solfataricus: activity is unaffected by the presence of 0.1 mM ZnCl2 [Buchanan 1999]
Inhibitors (-) in Saccharolobus solfataricus: Hydroxypyruvate [Buchanan 1999]; no decrease in activity in the presence of 50 mM EDTA [Buchanan 1999]; NaBH4 (69% inactivation in the presence of NaBH% and pyruvate, complete inactivation when the reaction time is increased to 20 min) [Buchanan 1999]
Ki in Saccharolobus solfataricus: 0.3 mM for Hydroxypyruvate (pH 6.0, 70°C) [Buchanan 1999]
KM in Saccharolobus solfataricus: 9.9 mM for 2-dehydro-3-deoxy-D-galactonate (pH 6.0, 60°C) [Lamble 2003]; 25.7 mM for 2-dehydro-3-deoxy-D-gluconate (pH 6.0, 60°C) [Lamble 2003]; 1.1 mM for pyruvate (70°C, pH is not specified in the publication, wild-type enzyme) [Royer 2010]; 4.1 mM for pyruvate (70°C, pH is not specified in the publication, mutant enzyme T157F/Y132V) [Royer 2010]; 5.3 mM for D-glyceraldehyde (70°C, pH is not specified in the publication, wild-type enzyme T157F/Y132V) [Royer 2010]; 8 mM for D-glyceraldehyde (70°C, pH is not specified in the publication, mutant enzyme) [Royer 2010]; 9.1 mM for D-glyceraldehyde (70°C, pH is not specified in the publication, mutant enzyme T157C/Y132V) [Royer 2010]; 39.6 mM for pyruvate (70°C, pH is not specified in the publication, mutant enzyme T157C/Y132V) [Royer 2010]; 0.1 mM for 2-dehydro-3-deoxy-D-gluconate 6-phosphate (60°C, pH not specified in the publication) [Lamble 2005a]; 0.17 mM for 2-dehydro-3-deoxy-D-galactonate 6-phosphate (60°C, pH not specified in the publication) [Lamble 2005a]; 9.9 mM for 2-dehydro-3-deoxy-D-galactonate (60°C, pH not specified in the publication) [Lamble 2005a]; 25.7 mM for 2-dehydro-3-deoxy-D-gluconate (60°C, pH not specified in the publication) [Lamble 2005a]; 9.9 mM for 2-dehydro-3-deoxy-D-galactonate (pH 6.5, 70°C) [Archer 2013]; 17.6 mM for 2-dehydro-3-deoxy-L-arabinonate (pH 6.5, 50°C) [Archer 2013]; 25.7 mM for 2-dehydro-3-deoxy-D-gluconate (pH 6.5, 70°C) [Archer 2013]; 33.3 mM for 2-dehydro-3-deoxy-D-xylonate (pH 6.5, 50°C) [Archer 2013]; 3.9 mM for D-glyceraldehyde (pH 6, 70°C) [Lamble 2005b]; 5.5 mM for D-glyceraldehyde acetonide (pH 6, 70°C) [Lamble 2005b]; 7.1 mM for L-glyceraldehyde (pH 6, 70°C) [Lamble 2005b]; 22.7 mM for D-glyceraldehyde acetonide (pH 6, 70°C) [Lamble 2005b]
kcat in Saccharolobus solfataricus: 6.8 s-1 for 2-dehydro-3-deoxy-D-galactonate (pH 6.0, 60°C) [Lamble 2003]; 28.2 s-1 for 2-dehydro-3-deoxy-D-gluconate (pH 6.0, 60°C) [Lamble 2003]; 0.06 s-1 for D-glyceraldehyde (70°C, pH is not specified in the publication, mutant enzyme) [Royer 2010]; 0.07 s-1 for pyruvate (70°C, pH is not specified in the publication, mutant enzyme T157C/Y132V) [Royer 2010]; 0.07 s-1 for D-glyceraldehyde (70°C, pH is not specified in the publication, mutant enzyme T157C/Y132V) [Royer 2010]; 0.075 s-1 for pyruvate (70°C, pH is not specified in the publication, mutant enzyme T157F/Y132V) [Royer 2010]; 4.6 s-1 for pyruvate (70°C, pH is not specified in the publication, wild-type enzyme) [Royer 2010]; 5.5 s-1 for D-glyceraldehyde (70°C, pH is not specified in the publication, wild-type enzyme T157F/Y132V) [Royer 2010]; 6.8 s-1 for 2-dehydro-3-deoxy-D-galactonate (60°C, pH not specified in the publication) [Lamble 2005a]; 28.2 s-1 for 2-dehydro-3-deoxy-D-gluconate (60°C, pH not specified in the publication) [Lamble 2005a]; 34.8 s-1 for 2-dehydro-3-deoxy-D-galactonate 6-phosphate (60°C, pH not specified in the publication) [Lamble 2005a]; 61.9 s-1 for 2-dehydro-3-deoxy-D-gluconate 6-phosphate (60°C, pH not specified in the publication) [Lamble 2005a]; 6.8 s-1 for 2-dehydro-3-deoxy-D-galactonate (pH 6.5, 70°C) [Archer 2013]; 9.3 s-1 for 2-dehydro-3-deoxy-L-arabinonate (pH 6.5, 50°C) [Archer 2013]; 15 s-1 for 2-dehydro-3-deoxy-D-xylonate (pH 6.5, 50°C) [Archer 2013]; 28.2 s-1 for 2-dehydro-3-deoxy-D-gluconate (pH 6.5, 70°C) [Archer 2013]; 0.7 s-1 for D-glyceraldehyde acetonide (pH 6, 70°C) [Lamble 2005b]; 5.4 s-1 for D-glyceraldehyde acetonide (pH 6, 70°C) [Lamble 2005b]; 9.9 s-1 for D-glyceraldehyde (pH 6, 70°C) [Lamble 2005b]; 9.9 s-1 for L-glyceraldehyde (pH 6, 70°C) [Lamble 2005b]
kcat/KM in Saccharolobus solfataricus: 0.7 mM-1 s-1 for 2-dehydro-3-deoxy-D-galactonate (pH 6.0, 60°C) [Lamble 2003]; 1.1 mM-1 s-1 for 2-dehydro-3-deoxy-D-gluconate (pH 6.0, 60°C) [Lamble 2003]; 0.7 mM-1 s-1 for 2-dehydro-3-deoxy-D-galactonate (60°C, pH not specified in the publication) [Lamble 2005a]; 1.1 mM-1 s-1 for 2-dehydro-3-deoxy-D-gluconate (60°C, pH not specified in the publication) [Lamble 2005a]; 207 mM-1 s-1 for 2-dehydro-3-deoxy-D-galactonate 6-phosphate (60°C, pH not specified in the publication) [Lamble 2005a]; 643 mM-1 s-1 for 2-dehydro-3-deoxy-D-gluconate 6-phosphate (60°C, pH not specified in the publication) [Lamble 2005a]; 0.45 mM-1 s-1 for 2-dehydro-3-deoxy-D-xylonate (pH 6.5, 50°C) [Archer 2013]; 0.53 mM-1 s-1 for 2-dehydro-3-deoxy-L-arabinonate (pH 6.5, 50°C) [Archer 2013]; 0.7 mM-1 s-1 for 2-dehydro-3-deoxy-D-galactonate (pH 6.5, 70°C) [Archer 2013]; 1.1 mM-1 s-1 for 2-dehydro-3-deoxy-D-gluconate (pH 6.5, 70°C) [Archer 2013]
Specific activity in Saccharolobus solfataricus: 1.1 U/mg, pH 6.0, 70°C [Buchanan 1999]
Function in Saccharolobus solfataricus: physiological function (the enzyme is involved in the non-phosphorylated Entner-Doudoroff pathway of glucose oxidation) [Hendry 2000]; physiological function (comparison of the catalytic efficiency (kcat/KM) for 2-dehydro-3-deoxy-D-gluconate (1.1 mM/s) and 2-dehydro-3-deoxy-D-gluconate 6-phosphate (643 mM/s) suggests that cleavage of the phosphorylated substrate would be significantly favoured in a situation where both compounds are present. If the 2-dehydro-3-deoxy-D-gluconate kinase is present and active then central metabolism will occur via the part-phosphorylative route.The Km of the kinase for ATP of 2.8 mM is high compared to the likely intracellular concentration, and it is possible that the non-phosphorylative pathway would be favoured under starvation conditions, which could produce pyruvate to allow the citric acid cycle to function without ATP input. regardless of whether Sulfolobus solfataricus uses the part-phosphorylative or the non-phosphorylative Entner-Doudoroff pathway, then the same enzymes can be used for the metabolism of glucose and its C4 epimer galactose) [Lamble 2005a]
Variants in Saccharolobus solfataricus: T157C (improved for 2-dehydro-3-deoxy-D-gluconate with a 75% diastereoisomeric ratio) [Royer 2010]; T157C/Y132V (diastereoselective formation of 2-dehydro-3-deoxy-D-gluconate with much improved (91%) diastereoisomeric ratio) [Royer 2010]; T157F/Y132V (diastereoselective formation of 2-dehydro-3-deoxy-D-gluconate with much improved (93%) diastereoisomeric ratio) [Royer 2010]; T157V/A198L/D181Q (diastereoselective formation of 2-dehydro-3-deoxy-D-galactonate with much improved (88%) diastereoisomeric ratio) [Royer 2010]
Subunits in Saccharolobus solfataricus: tetramer (4 * 33000, crystallographic data) [Hendry 2000]; tetramer (4 * 32980, calculated from sequence) [Buchanan 1999]
Molecular weight in Saccharolobus solfataricus: 33000 Da (4 * 33000, crystallographic data) [Hendry 2000]; 32980 Da (4 * 32980, calculated from sequence) [Buchanan 1999]; 133000 Da (equilibrium centrifugation analysis) [Buchanan 1999]
pH optimum in Saccharolobus solfataricus: 6 (assay at) [Lamble 2003, Buchanan 1999, Nunn 2010]; 6.5 (assay at) [Archer 2013]
Temperature optimum in Saccharolobus solfataricus: 60 °C (assay at) [Lamble 2003, Lamble 2005a]; 70 °C (assay at) [Buchanan 1999, Nunn 2010]; 95 °C [Buchanan 1999]; 50 °C (assay at, 2-dehydro-3-deoxy-D-xylonate and 2-dehydro-3-deoxy-L-arabinonate are less thermally stable than these C6 analogues (2-dehydro-3-deoxy-D-gluconate and 2-dehydro-3-deoxy-D-galactonate), and so their kinetic assays are carried out at 50°C) [Archer 2013]; 70 °C (assay with 2-dehydro-3-deoxy-D-gluconate or 2-dehydro-3-deoxy-D-galactonate as substrates) [Archer 2013]
Temperature range in Saccharolobus solfataricus: 70-100 °C (70°C: about 40% of maximal activity, 100°C: about 95% of maximal activity) [Buchanan 1999]
Thermal stability in Saccharolobus solfataricus: 100 °C (half-life: 2.5 h) [Hendry 2000, Buchanan 1999]; 95 °C (half-life: 7.8 h) [Buchanan 1999]
Crystal structure in Saccharolobus solfataricus: trapping of Schiff base complexes with natural substrates pyruvate, 2-dehydro-3-deoxy-D-gluconate, 2-dehydro-3-deoxy-D-galactonate and pyruvate plus D-glyceraldehyde at physiological pH by rapid soaking at low temperature followed by flash freezing prior to X-ray data collection. The complexes explain the substrate promiscuity of the enzyme with a rigid ligand-binding site able to accommodate both 2-dehydro-3-deoxy-D-gluconate and 2-dehydro-3-deoxy-D-galactonate [Theodossis 2004]; hanging drop diffusion method, three crystal forms: orthorhombic crystals of space group P2(1)2(1)2(1), which diffract to beyond 2.15 A, monoclinic crystals of space group C2, which diffract to 2.2 A, and cubic crystals of space group P4(2)32, which diffract to 3.4 A [Hendry 2000]; X-ray crystallographic analysis of the active site of the aldolase bound to pyruvate, 2-dehydro-3-deoxy-D-gluconate and 2-dehydro-3-deoxy-D-galactonate at 4°C, reveals that its catalytic mechanism is typical of the N-acetylneuraminic acid lyase superfamily [Royer 2010]; in complex with 2-dehydro-3-deoxy-6-phospho-D-gluconate, vapor diffusion method [Zaitsev 2018]
Cloning in Saccharolobus solfataricus: expression in Escherichia coli [Lamble 2003, Hendry 2000, Buchanan 1999, Royer 2010]; expressed in Escherichia coli [Archer 2013]
Application in Saccharolobus solfataricus: synthesis (stereoselectivity is induced into aldol reactions of this naturally promiscuous enzyme by employing D-glyceraldehyde acetonide and L-glyceraldehyde acetonide as substrates) [Lamble 2005b]
Names used in Saccharolobus solfataricus: 2-keto-3-deoxygluconate aldolase [Lamble 2003, Royer 2010, Lamble 2007, Lamble 2005b]; KDG aldolase [Lamble 2003, Hendry 2000, Lamble 2005a]; KDGA [Theodossis 2004, Lamble 2005b]; KDG-aldolase [Buchanan 1999, Nunn 2010, Lamble 2007, Archer 2013]; 2-keto-3-deoxy-6-phosphogluconate aldolase [Zaitsev 2018]; KD(P)G-aldolase [Zaitsev 2018]

Protein in Sulfolobus acidocaldarius: Saci_0225 (Q4JC35) [Wolterink-van Loo 2009, Wolterink-van Loo 2007]
Substrates and products in Sulfolobus acidocaldarius: pyruvate + 2-azidoacetaldehyde -> ? [Wolterink-van Loo 2009]; pyruvate + 3-azido-2-hydroxypropanal -> ? [Wolterink-van Loo 2009]; pyruvate + D-glyceraldehyde -> 2-dehydro-3-deoxy-D-galactonate [Wolterink-van Loo 2009]; pyruvate + D-glyceraldehyde -> 2-dehydro-3-deoxy-D-gluconate [Wolterink-van Loo 2009]; pyruvate + glycolaldehyde -> ? [Wolterink-van Loo 2009]; the enzyme shows strict requirement for pyruvate [Wolterink-van Loo 2007]; pyruvate + D-glyceraldehyde <=> 2-dehydro-3-deoxy-D-galactonate (higher activity with D-glyceraldehyde 3-phosphate compared to D-glyceraldehyde. The enzyme forms a mixture of D-2-keto-3-deoxygluconate and D-2-keto-3-deoxy-galactonate) [Wolterink-van Loo 2007]; pyruvate + D-glyceraldehyde <=> 2-dehydro-3-deoxy-D-gluconate (higher activity with D-glyceraldehyde 3-phosphate compared to D-glyceraldehyde. The enzyme forms a mixture of D-2-keto-3-deoxygluconate and D-2-keto-3-deoxy-galactonate) [Wolterink-van Loo 2007]; pyruvate + D-glyceraldehyde 3-phosphate <=> 2-dehydro-3-deoxy-D-galactonate 6-phosphate (higher activity with D-glyceraldehyde 3-phosphate compared to D-glyceraldehyde) [Wolterink-van Loo 2007]; pyruvate + D-glyceraldehyde 3-phosphate <=> 2-dehydro-3-deoxy-D-gluconate 6-phosphate (higher activity with D-glyceraldehyde 3-phosphate compared to D-glyceraldehyde) [Wolterink-van Loo 2007]; pyruvate + glycolaldehyde <=> 2-dehydro-3-deoxy-D-xylonate [Wolterink-van Loo 2007]; pyruvate + glycolaldehyde <=> 2-dehydro-3-deoxy-L-arabinonate [Wolterink-van Loo 2007]; Pyruvate + glyoxylate <=> ? [Wolterink-van Loo 2007]
KM in Sulfolobus acidocaldarius: 0.8 mM for pyruvate (pH 6.0, 50°C, wild-type enzyme) [Wolterink-van Loo 2009]; 2.1 mM for D-glyceraldehyde (pH 6.0, 50°C, wild-type enzyme) [Wolterink-van Loo 2009]; 5.4 mM for pyruvate (pH 6.0, 50°C, mutant enzyme V193A) [Wolterink-van Loo 2009]; 5.4 mM for D-glyceraldehyde (pH 6.0, 50°C, mutant enzyme V193A) [Wolterink-van Loo 2009]; 1.1 mM for pyruvate (pH 6.0, 70°C) [Wolterink-van Loo 2007]; 6.3 mM for D-glyceraldehyde (pH 6.0, 70°C) [Wolterink-van Loo 2007]
kcat in Sulfolobus acidocaldarius: 4.4 s-1 for D-glyceraldehyde (pH 6.0, 50°C, wild-type enzyme) [Wolterink-van Loo 2009]; 5.5 s-1 for pyruvate (pH 6.0, 50°C, wild-type enzyme) [Wolterink-van Loo 2009]; 15 s-1 for pyruvate (pH 6.0, 50°C, mutant enzyme V193A) [Wolterink-van Loo 2009]; 15.7 s-1 for D-glyceraldehyde (pH 6.0, 50°C, mutant enzyme V193A) [Wolterink-van Loo 2009]
Variants in Sulfolobus acidocaldarius: V193A (the mutant enzyme displays a threefold increase in activity compared with wild type enzyme. Increased specific activity at 4060 °C of this mutant is observed, not only for the condensation of pyruvate with glyceraldehyde, but also for several unnatural acceptor aldehydes. The optimal temperature for activity of SacKdgAV193A is lower than for the wild type enzyme, but enzymatic stability of the mutant is similar to that of the wild type) [Wolterink-van Loo 2009]
pH optimum in Sulfolobus acidocaldarius: 6 (assay at) [Wolterink-van Loo 2007]; 6.5 [Wolterink-van Loo 2007]
Temperature optimum in Sulfolobus acidocaldarius: 70 °C (mutant enzyme V193A) [Wolterink-van Loo 2009]; 90 °C (wild-type enzyme) [Wolterink-van Loo 2009]; 70 °C (assay at) [Wolterink-van Loo 2007]; 99 °C [Wolterink-van Loo 2007]
Temperature range in Sulfolobus acidocaldarius: 30-60 °C (the mutant enzyme V193A is more active than wild-type) [Wolterink-van Loo 2009]; 50-90 °C (50°C: about 65% of maximal activity, 90°C: about 70% of maximal activity, mutant enzyme V193A) [Wolterink-van Loo 2009]; 60-90 °C (60°C: about 50% of maximal activity, 90°C: about 95% of maximal activity, wild-type enzyme) [Wolterink-van Loo 2009]
Thermal stability in Sulfolobus acidocaldarius: 90 °C (activity half-life of wild-type enzyme is 100 min, activity half-life of mutant enzyme V193A is 120 min) [Wolterink-van Loo 2009]; 100 °C (t1/2: 18.9 min) [Wolterink-van Loo 2007]
Crystal structure in Sulfolobus acidocaldarius: hanging-drop method, the enzyme crystallizes in two space groups, P3(1)21 and P6(5)22, for which diffraction data are obtained to a maximum resolution of 1.8 and 2.5 A [Wolterink-van Loo 2007]
Cloning in Sulfolobus acidocaldarius: overexpression in Escherichia [Wolterink-van Loo 2007]
Names used in Sulfolobus acidocaldarius: 2-keto-3-deoxygluconate aldolase [Wolterink-van Loo 2009]; SacKdgA [Wolterink-van Loo 2009]

Protein in Saccharolobus solfataricus P2: eda (Q97U28) [Ahmed 2005]; O54288 [Nunn 2010]
Natural substrates and products in Saccharolobus solfataricus P2: 2-dehydro-3-deoxy-D-galactonate -> pyruvate + D-glyceraldehyde (key enzyme in both the non- and the semi-phosphorylative EntnerDoudoroff pathway) [Ahmed 2005]; 2-dehydro-3-deoxy-D-galactonate 6-phosphate -> pyruvate + D-glyceraldehyde 3-phosphate (key enzyme in both the non- and the semi-phosphorylative EntnerDoudoroff pathway) [Ahmed 2005]; 2-dehydro-3-deoxy-D-gluconate -> pyruvate + D-glyceraldehyde (key enzyme in both the non- and the semi-phosphorylative EntnerDoudoroff pathway) [Ahmed 2005]; 2-dehydro-3-deoxy-D-gluconate 6-phosphate -> pyruvate + D-glyceraldehyde 3-phosphate (key enzyme in both the non- and the semi-phosphorylative EntnerDoudoroff pathway) [Ahmed 2005]; 2-dehydro-3-deoxy-D-xylonate -> pyruvate + glycolaldehyde (non-phosphorylative Entner-Doudoroff pathway for catabolism of D-xylose and L-arabinose) [Nunn 2010]; 2-dehydro-3-deoxy-L-arabinonate -> pyruvate + glycolaldehyde (non-phosphorylative Entner-Doudoroff pathway for catabolism of D-xylose and L-arabinose) [Nunn 2010]
Substrates and products in Saccharolobus solfataricus P2: pyruvate + D-glyceraldehyde <=> 2-dehydro-3-deoxy-D-gluconate [Ahmed 2005]; 2-dehydro-3-deoxy-D-xylonate <=> pyruvate + glycolaldehyde (since the substrate is not commercially available a coupled assay is carried out) [Nunn 2010]; 2-dehydro-3-deoxy-L-arabinonate <=> pyruvate + glycolaldehyde (since the substrate is not commercially available a coupled assay is carried out) [Nunn 2010]; pyruvate + glycolaldehyde <=> 2-dehydro-3-deoxy-D-xylonate [Nunn 2010]

References:
[Lamble 2003] Lamble, H.J.; Heyer, N.I.; Bull, S.D.; Hough, D.W.; Danson, M.J. Metabolic pathway promiscuity in the archaeon Sulfolobus solfataricus revealed by studies on glucose dehydrogenase and 2-keto-3-deoxygluconate aldolase (2003), J. Biol. Chem., 278, 34066-34072.
[Ahmed 2005] Ahmed, H.; Ettema, T.J.; Tjaden, B.; Geerling, A.C.; van der Oost, J.; Siebers, B. The semi-phosphorylative Entner-Doudoroff pathway in hyperthermophilic archaea: a re-evaluation (2005), Biochem. J., 390, 529-540.
[Theodossis 2004] Theodossis, A.; Walden, H.; Westwick, E.J.; Connaris, H.; Lamble, H.J.; Hough, D.W.; Danson, M.J.; Taylor, G.L. The structural basis for substrate promiscuity in 2-keto-3-deoxygluconate aldolase from the Entner-Doudoroff pathway in Sulfolobus solfataricus (2004), J. Biol. Chem., 279, 43886-43892.
[Hendry 2000] Hendry, E.J.; Buchanan, C.L.; Russell, R.J.; Hough, D.W.; Reeve, C.D.; Danson, M.J.; Taylor, G.L. Preliminary crystallographic studies of an extremely thermostable KDG aldolase from Sulfolobus solfataricus (2000), Acta Crystallogr. Sect. D, 56, 1437-1439.
[Buchanan 1999] Buchanan, C.L.; Connaris, H.; Danson, M.J.; Reeve, C.D.; Hough, D.W. An extremely thermostable aldolase from Sulfolobus solfataricus with specificity for non-phosphorylated substrates (1999), Biochem. J., 343, 563-570.
[Royer 2010] Royer, S.F.; Haslett, L.; Crennell, S.J.; Hough, D.W.; Danson, M.J.; Bull, S.D. Structurally informed site-directed mutagenesis of a stereochemically promiscuous aldolase to afford stereochemically complementary biocatalysts (2010), J. Am. Chem. Soc., 132, 11753-11758.
[Nunn 2010] Nunn, C.E.; Johnsen, U.; Schoenheit, P.; Fuhrer, T.; Sauer, U.; Hough, D.W.; Danson, M.J. Metabolism of pentose sugars in the hyperthermophilic archaea Sulfolobus solfataricus and Sulfolobus acidocaldarius (2010), J. Biol. Chem., 285, 33701-33709.
[Lamble 2007] Lamble, H.J.; Royer, S.F.; Hough, D.W.; Danson, M.J.; Taylor, G.L.; Bull, S.D. A thermostable aldolase for the synthesis of 3-deoxy-2-ulosonic acids (2007), Adv. Synth. Catal., 349, 817-821.
[Wolterink-van Loo 2009] Wolterink-van Loo, S.; Siemerink, M.A.; Perrakis, G.; Kaper, T.; Kengen, S.W.; van der Oost, J. Improving low-temperature activity of Sulfolobus acidocaldarius 2-keto-3-deoxygluconate aldolase (2009), Archaea, 2, 233-239.
[Wolterink-van Loo 2007] Wolterink-van Loo, S.; van Eerde, A.; Siemerink, M.A.; Akerboom, J.; Dijkstra, B.W.; van der Oost, J. Biochemical and structural exploration of the catalytic capacity of Sulfolobus KDG aldolases (2007), Biochem. J., 403, 421-430.
[Lamble 2005a] Lamble, H.J.; Theodossis, A.; Milburn, C.C.; Taylor, G.L.;, Bull, S.D.; Hough, D.W.; Danson, M.J. Promiscuity in the part-phosphorylative Entner-Doudoroff pathway of the archaeon Sulfolobus solfataricus (2005), FEBS Lett., 579, 6865-6869.
[Archer 2013] Archer, R.M.; Royer, S.F.; Mahy, W.; Winn, C.L.; Danson, M.J.; Bull, S.D. Syntheses of 2-keto-3-deoxy-D-xylonate and 2-keto-3-deoxy-L-arabinonate as stereochemical probes for demonstrating the metabolic promiscuity of Sulfolobus solfataricus towards D-xylose and L-arabinose (2013), Chemistry, 19, 2895-2902.
[Lamble 2005b] Lamble, H.J.; Danson, M.J.; Hough, D.W.; Bull, S.D. Engineering stereocontrol into an aldolase-catalysed reaction (2005), Chem. Commun. (Camb. ), 2005, 124-126.
[Zaitsev 2018] Zaitsev, V.; Johnsen, U.; Reher, M.; Ortjohann, M.; Taylor, G.L.; Danson, M.J.; Schoenheit, P.; Crennell, S.J. Insights into the substrate specificity of archaeal Entner-Doudoroff aldolases the structures of Picrophilus torridus 2-keto-3-deoxygluconate aldolase and Sulfolobus solfataricus 2-keto-3-deoxy-6-phosphogluconate aldolase in complex with 2-keto-3-deoxy-6 (2018), Biochemistry, 57, 3797-3806 .